One subsystem of iAM_Pv461, a genome-scale metabolic model of Plasmodium vivax Sal-1: 2 reactions and 2 genes.
The model file names no subsystems; reactions are grouped by the subsystem or pathway that their identifiers have in BiGG, VMH, KEGG or MetaCyc, so a group may be only a fragment of its pathway.

1. Arginase, EC 3.5.3.1
   L-Arginine + H2O -> Ornithine + Urea  (cytosol)
   Genes: PVX_098770

2. Spermine synthase, EC 2.5.1.22, 2.5.1.16
   S-Adenosylmethioninamine + Spermidine -> 5-Methylthioadenosine + H+ + Spermine  (cytosol)
   Genes: PVX_092065

Subsystem: Urea cycle/amino group metabolism